Organism: Pseudomonas aeruginosa PAO1
Source: PAMDB

Proteins:
Sulfate adenylyltransferase subunit 2 (cysD, PA4443); Sulfate adenylyltransferase subunit 1 (cysN, PA4442); Sulfite reductase [NADPH] hemoprotein beta-component (cysI, PA1838)

Metabolites:
hydrogen+sulfide; H2O; AMP; sulfite; ATP; sulfate; H+; adenosine+5%27-phosphosulfate; diphosphate

Pathway: sulfate reduction IV (dissimilatory) (DISSULFRED-PWY)